Organism: Albidiferax ferrireducens (strain ATCC BAA-621 / DSM 15236 / T118) (Rhodoferax ferrireducens)

Sub-pathway: AMP from ADP
Step 1 of 1: Adenylate kinase, gene adk (Rfer_3158), UniProt Q21TN6, EC 2.7.4.3
  AMP + ATP = 2 ADP [RHEA:12973]
  Location: Cytoplasm
  Function: Catalyzes the reversible transfer of the terminal phosphate group between ATP and AMP. Plays an important role in cellular energy homeostasis and in adenine nucleotide metabolism.
  Evidence for the pathway: by sequence model

Sub-pathway: AMP from adenine
Step 1 of 1: Adenine phosphoribosyltransferase, gene apt (Rfer_4239), UniProt Q21QM7, EC 2.4.2.7
  AMP + diphosphate = 5-phospho-alpha-D-ribose 1-diphosphate + adenine [RHEA:16609]
  Location: Cytoplasm
  Evidence for the pathway: by sequence model

Pathway: AMP biosynthesis via salvage pathway (purine metabolism) in Albidiferax ferrireducens (strain ATCC BAA-621 / DSM 15236 / T118) (Rhodoferax ferrireducens).
